iCN900: Pentose and glucuronate interconversions
Organism: Clostridioides difficile 630
10 reactions and 8 genes.

- D-Glucose 1-phosphate + H+ + UTP → Diphosphate + UDPglucose in the cytosol. UTP-glucose-1-phosphate uridylyltransferase (irreversible) (EC 2.7.7.9, 2.7.7.64), encoded by gtaB or gtaB1. Rhea 19889, 19892; KEGG R00289; MetaNetX MNXR143121.
- NADP+ + D-ribitol 5-phosphate → 3 H+ + NADPH + D-Ribulose 5-phosphate in the cytosol. R5P2D, no gene assigned.
- NAD+ + D-ribitol 5-phosphate → 3 H+ + NADH + D-Ribulose 5-phosphate in the cytosol. R5P2D2, no gene assigned.
- L-Arabinose → L-Ribulose in the cytosol. L-arabinose isomerase (EC 5.3.1.4, 5.3.1.5), no gene assigned. MetaNetX MNXR95922.
- ATP + L-Ribulose → ADP + H+ + L-Ribulose 5-phosphate in the cytosol. L-ribulokinase (L-ribulose) (EC 2.7.1.16), no gene assigned. Rhea 22075, 22072; KEGG R02439; MetaNetX MNXR103433.
- L-Ribulose 5-phosphate ⇌ D-Xylulose 5-phosphate in the cytosol. L-ribulose-phosphate 4-epimerase (EC 5.1.3.4), encoded by araD. Rhea 22370, 22371; KEGG R05850; MetaNetX MNXR103434.
- H+ + NADH + D-Tagaturonate → D-Altronate + NAD+ in the cytosol. Tagaturonate reductase (EC 1.1.1.58), no gene assigned. Rhea 17816, 17814; KEGG R02555; MetaNetX MNXR104710.
- D-Altronate → 2-Dehydro-3-deoxy-D-gluconate + H2O in the cytosol. Altronate hydrolase (EC 4.2.1.7), encoded by uxaA or CD630_28720_P or uxaA. Rhea 15959, 15960; KEGG R01540; MetaNetX MNXR138045.
- D-Xylose ⇌ D-Xylulose in the cytosol. Xylose isomerase (EC 5.3.1.5), encoded by xylA or CD630_27100. Rhea 22818, 22816; KEGG R01432; MetaNetX MNXR105253.
- ATP + D-Xylulose → ADP + H+ + D-Xylulose 5-phosphate in the cytosol. Xylulokinase (EC 2.7.1.17), encoded by xylB. Rhea 10966, 10965; KEGG R01639; MetaNetX MNXR105255.